Reaction: NADPH + O2 + Tabersonine <-> H+ + H2O + NADP+ + 2,3-Epoxytabersonine (SABIO-RK)

Catharanthus roseus: tabersonine 3-oxygenase (EC 1.14.14.50), CYP71D1V2 (I1TEM1). Source: Completion of the seven-step pathway from tabersonine to the anticancer drug precursor vindoline and its assembly in yeast (PMID 25918424).
  - Tabersonine + O2 + NADPH => NADP+ + 2,3-Epoxytabersonine + H2O + H+; tissue leaf